Regulon: Zur regulon
Organism: Burkholderia pseudomallei K96243
Source: RegPrecise 3
Regulator type: Transcription factor
Regulation mode: repressor
Size: 9 genes in 3 operons
Method: comparative genomics reconstruction; positions are relative to the first gene's start codon
Biological process: Zinc homeostasis
Effector: Zinc ion, (Zn2+)
Regulator family: FUR
Regulator locus tag: BPSL0825
Regulog: Zur - Burkholderia

Regulated operons:
- zur-znuA-znuC-znuB. Site: GCGCGGATACGTTATATCATCAC at -51 (score 6). Genes: zur (BPSL0825): Zinc uptake regulation protein Zur; znuA (BPSL0824): Zinc ABC transporter, periplasmic-binding protein ZnuA; znuC (BPSL0823): Zinc ABC transporter, ATP-binding protein ZnuC; znuB (BPSL0822): Zinc ABC transporter, inner membrane permease protein ZnuB.
- omr1-fecE-fecC-fecD. Site: CGGATGATATGTTATATCATCGT at -303 (score 5.8). Genes: omr1 (BPSL2724): Predicted zinc-related TonB-dependent outer membrane transporter; fecE (BPSL2723): Iron-siderophore ABC transport system, ATP-binding protein; fecC (BPSL2722): Iron-siderophore ABC transport system, substrate-binding protein; fecD (BPSL2721): Iron-siderophore ABC transport system, permease protein.
- omr. Sites: GAAATGATATAACATATCGATAC at -199 (score 4.8); ATATTGATACGTTATATCGTTTC at -87 (score 6.1). Genes: omr (BPSS1850): Predicted zinc-related TonB-dependent outer membrane transporter.
